Target family: Type III RTKs: PDGFR, CSFR, Kit, FLT3 receptor family
Class: catalytic receptor

Members:
platelet derived growth factor receptor alpha: PDGFRA (platelet derived growth factor receptor alpha)
platelet derived growth factor receptor beta: PDGFRB (platelet derived growth factor receptor beta)
KIT proto-oncogene, receptor tyrosine kinase: KIT (KIT proto-oncogene, receptor tyrosine kinase)
colony stimulating factor 1 receptor: CSF1R (colony stimulating factor 1 receptor)
fms related receptor tyrosine kinase 3: FLT3 (fms related receptor tyrosine kinase 3)